A human disease entry

Genes
* (PEOB1) POLG (DNA polymerase gamma, catalytic subunit)
* (PEOB2) RNASEH1 (ribonuclease H1)
* (PEOB3) TK2 (thymidine kinase 2)
* (PEOB4) DGUOK (deoxyguanosine kinase)
* (PEOB5) TOP3A (DNA topoisomerase III alpha)
* (PEOB6) RRM1 (ribonucleotide reductase catalytic subunit M1)

Networks
* Double-strand break repair (nt06506)

Name of this disease: Autosomal recessive progressive external ophthalmoplegia
KEGG disease H01395
Category: Nervous system disease

Autosomal-inherited progressive external ophthalmoplegia (PEO) is an adult-onset disease characterized by the accumulation of multiple mitochondrial DNA (mtDNA) deletions in post-mitotic tissues. Mutations in six different genes have been described to cause the autosomal dominant PEO (PEOA). Conversely, the autosomal recessive PEO (PEOB) has only been associated with mutations in POLG1. Recently, mutations in RNASEH1, TK2, and DGUOK has been identified.

Parent group
* Progressive external ophthalmoplegia
* Mitochondrial disease

Classification
* Human diseases in ICD-11 classification > 09 Diseases of the visual system > Strabismus or ocular motility disorders > 9C82  Disorders of extraocular muscles
* Pathway-based classification of diseases > Replication, repair and transcription > nt06506  Double-strand break repair

Cross-references
* ICD-11: 9C82.0
* MeSH: C564926
* OMIM: 258450 616479 617069 617070 618098 620647

References
* Cohen BH and Naviaux RK. The clinical diagnosis of POLG disease and other mitochondrial DNA depletion disorders. Methods 51:364-73 (2010) doi:10.1016/j.ymeth.2010.05.008
* Van Goethem G et al. Mutation of POLG is associated with progressive external ophthalmoplegia characterized by mtDNA deletions. Nat Genet 28:211-2 (2001) PMID:11431686 [PEOB1]
* Reyes A et al. RNASEH1 Mutations Impair mtDNA Replication and Cause Adult-Onset Mitochondrial Encephalomyopathy. Am J Hum Genet 97:186-93 (2015) PMID:26094573 [PEOB2]
* Tyynismaa H et al. Thymidine kinase 2 mutations in autosomal recessive progressive external ophthalmoplegia with multiple mitochondrial DNA deletions. Hum Mol Genet 21:66-75 (2012) PMID:21937588 [PEOB3]
* Ronchi D et al. Next-generation sequencing reveals DGUOK mutations in adult patients with mitochondrial DNA multiple deletions. Brain 135:3404-15 (2012) PMID:23043144 [PEOB4]
* Nicholls TJ et al. Topoisomerase 3alpha Is Required for Decatenation and Segregation of Human mtDNA. Mol Cell 69:9-23.e6 (2018) PMID:29290614 [PEOB5]
* Shintaku J et al. RRM1 variants cause a mitochondrial DNA maintenance disorder via impaired de novo nucleotide synthesis. J Clin Invest 132:145660 (2022) PMID:35617047 [PEOB6]
